Members of one enzyme class:

- aldehyde oxidase. an aldehyde + O2 + H2O = a carboxylate + H2O2 + H(+)
- Transferred entry: 1.17.3.2 (xanthine oxidase)
- pyruvate oxidase. pyruvate + phosphate + O2 + H(+) = acetyl phosphate + H2O2 + CO2
- oxalate oxidase. oxalate + O2 + 2 H(+) = H2O2 + 2 CO2
- glyoxylate oxidase. glyoxylate + O2 + H2O = oxalate + H2O2 + H(+)
- pyruvate oxidase (CoA-acetylating). pyruvate + CoA + O2 + H(+) = acetyl-CoA + H2O2 + CO2
- indole-3-acetaldehyde oxidase. indole-3-acetaldehyde + O2 + H2O = (indol-3-yl)acetate + H2O2 + H(+)
- pyridoxal oxidase. pyridoxal + O2 + H2O = 4-pyridoxate + H2O2 + H(+)
- aryl-aldehyde oxidase. an aromatic aldehyde + O2 + H2O = an aromatic carboxylate + H2O2 + H(+)
- Deleted entry
- Transferred entry: 1.2.3.1 (aldehyde oxidase)
- Transferred entry: 1.14.13.82 (vanillate monooxygenase)
- 4-hydroxyphenylpyruvate oxidase. 2 3-(4-hydroxyphenyl)pyruvate + O2 = 2 4-hydroxyphenylacetate + 2 CO2
- abscisic-aldehyde oxidase. 2-cis-(+)-abscisic aldehyde + O2 + H2O = 2-cis-(+)-abscisate + H2O2 + H(+)
- (methyl)glyoxal oxidase. (1) glyoxal + O2 + H2O = glyoxylate + H2O2 + H(+). (2) methylglyoxal + O2 + H2O = pyruvate + H2O2 + H(+)

These make up enzyme class EC 1.2.3.-: Oxidoreductases > Acting on the aldehyde or oxo group of donors > With oxygen as acceptor.
